Caption: Oxidative stress induced by environmental toxicants activates the PI3K/c-Src/FAK pathway, which subsequently controls the phosphorylation of caveolin-1, TJ and/or AJ proteins, the stability of E3 ubiquitin ligase Hakai and the interaction of polarity proteins with the endocytic adaptor Numb. This leads to the internalization of TJ and AJ proteins at the cell-cell interface, which imposes a feedback mechanism to dephosphorylate FAK. Aldehydes such as 4-hydroxy-2-nonenal (4-HNE) are produced during oxidative stress to inactivate FAK. In addition, environmental toxicants induce the production of cytokines which are also regulated by the activation of MAPK via oxidative stress. Cytokines stimulates production of reactive oxygen species (ROS) from leukocytes to further increase oxidative stress. Cytokines and the activation of MAPK together result in endocytic vesicle-mediated internalization of TJ and AJ proteins. Note that polarity proteins such as Par6 are also involved in mediating the action of cytokines to recruit the E3 ubiquitin ligase Smurf1 for the polyubiquitination and degradation of RhoA, which is important for the disruption of cell junctions. This illustrates that crosstalk exists between the PI3K/c-Src/FAK and cytokines/MAPK pathways via polarity proteins as their common downstream signaling mediators.
Paper: Impacts of environmental toxicants on male reproductive dysfunction. Elissa W.P. Wong, et al. Trends Pharmacol Sci. ;32(5):290-299. PMC3090518, F1
Pathway figure: Impacts of environmental toxicants on male reproductive dysfunction
